Tartrate (cpd00666) in ModelSEED biochemistry

formula C4H4O6, charge -2, mass 148.0; SMILES O=C([O-])[C@H](O)[C@@H](O)C(=O)[O-]; InChIKey FEWJPZIEWOKRBE-JCYAYHJZSA-L

Synonyms: (+)-Tartaric acid; (+)-tartrate; (2R,3R)-2,3-dihydroxybutanedioate; (2R,3R)-2,3-dihydroxysuccinate; (2R,3R)-Tartaric acid; (2R,3R)-tartaric acid; (2R,3R)-tartrate; (R,R)-Tartaric acid

KEGG C00898; MetaCyc TARTRATE; ChEBI 30924; BiGG tartr__D, tartr__L

Formed in:
- Succinate [inside] + Tartrate [outside] <=> Succinate [outside] + Tartrate [inside] (rxn09283)
- Tartrate [inside] <=> Tartrate [outside] (rxn09284)
- 2 H+ [outside] + Tartrate [outside] <=> 2 H+ [inside] + Tartrate [inside] (rxn12591)
- L-threo-tetruronate => Tartrate (rxn22396)
- Threonate => Tartrate (rxn23224)
- Tartrate [outside] + Na+ [outside] <=> Tartrate [inside] + Na+ [inside] (rxn30526)
- (nothing) => Tartrate (rxn43045, EC 5.1.2.5)
Consumed in:
- Tartrate => H2O + Oxaloacetate (rxn00245, EC 4.2.1.32)
- H+ + Tartrate => CO2 + Glycerate (rxn01285, EC 4.1.1.73)
- Tartrate <=> meso-Tartrate (rxn01848, EC 5.1.2.5)
- NAD + Tartrate <=> NADH + H+ + Oxaloglycolate (rxn04143, EC 1.1.1.93)
- Tartrate + EG12694-MONOMER <=> CPLX0-8048 (rxn28738)
- NAD + Tartrate <=> NADH + H+ + Dihydroxyfumarate (rxn48965)